cyclohexane-1,2-dione hydrolase
Rhea reaction RHEA:26514

Enzyme classification: EC 3.7.1.11, cyclohexane-1,2-dione hydrolase
Equation: cyclohexan-1,2-dione + H2O = 6-oxohexanoate + H(+)
Left side:
- cyclohexan-1,2-dione [cyclohexane-1,2-dione]: CHEBI:41674; formula C6H8O2, charge 0; SMILES O=C1CCCCC1=O
- H2O [water]: CHEBI:15377; formula H2O, charge 0; SMILES O
Right side:
- 6-oxohexanoate: CHEBI:18322; formula C6H9O3, charge -1; SMILES O=CCCCCC(=O)[O-]
- H(+) [hydron]: CHEBI:15378; formula H, charge 1; SMILES [H+]
Reaction SMILES (left to right): O=C1CCCCC1=O.[H]O[H]>>O=CCCCCC(=O)[O-].[H+]
Status: approved, chemically balanced.
Cross-references: MetaCyc RXN-11050; KEGG R05100
Comment: Published in: 1) Harder, J. Anaerobic degradation of cyclohexane-1,2-diol by a new Azoarcus species. Arch. Microbiol. 168 (1997) 199–204 2) Fraas, S., Steinbach, A.K., Tabbert, A., Harder, J., Ermler, U., Tittmann, K., Meyer, A. and Kroneck P.M.H. Cyclohexane-1,2-dione hydrolase: A new tool to degrade alicyclic compounds. J. Mol. Catalysis B: Enzymatic 61 (2009) 47–49.

Enzymes curated in Swiss-Prot (1 proteins, 1 organisms):
- Azoarcus sp: Cyclohexane-1,2-dione hydrolase (P0CH62; experimental)

Literature: PMID:25382418
